Compound: m-(beta-Acetyl-alpha-ethyl-p-hydroxyphenethyl)benzoic acid
KEGG compound C14935

Properties
- Formula: C19H20O4
- Exact mass: 312.1362
- Mol weight: 312.3597

Cross-references
- PubChem: 17395933
- ChEBI: 79460
- NIKKAJI: J2.790.738E
